MNXR170544: lycopene beta-cyclase

Reaction: a carotenoid psi-end group = a carotenoid beta-end derivative
Not balanced or not checked.
Compounds:
- a carotenoid psi-end group (MNXM742258; chebi:139114), C19H27*, charge 0, SMILES [*]/C=C(C)/C=C/C=C(C)/C=C/C=C(\C)CCC=C(C)C
- a carotenoid beta-end derivative (MNXM742260; chebi:139120), C19H27*, charge 0, SMILES [*]/C=C(C)/C=C/C=C(C)/C=C/C1=C(C)CCCC1(C)C
EC numbers: 5.5.1.19 (lycopene beta-cyclase)

The same reaction in each source database:
- Rhea 55620: a carotenoid psi-end derivative = a carotenoid beta-end derivative
